Category: GAS2
Organism: Homo sapiens
Source: UniProt family, family

Members (4):
1. GAS2, GAS2L1, GAS2L2, GAS2L3